Drosophila Motor Neuron Retraction during Metamorphosis Is Mediated by Inputs from TGFB/BMP Signaling and Orphan Nuclear Receptors
Drosophila Motor Neuron Retraction during Metamorphosis Is Mediated by Inputs from TGF-β/BMP Signaling and Orphan Nuclear Receptors. Ana Boulanger, et al. PLoS One. 2012;7(7):e40255. PMC3390346, F8

The nuclear receptor pathway involving FTZ-F1 and HR39 regulates the EcR-B1 expression in muscle and initiate dismantling. FTZ-F1 and HR39 positively and negatively respectively control the EcR-B1 expression at the postsynapse. FTZ-F1-mediated EcR-B1 expression leads to transcriptional regulation of target genes involved in postsynaptic degradation. Then, TGF-β/BMP signaling is supposed to be induced in response to postsynaptic degradation. We propose that this signal produced by the dismantling muscle is received by the motor neuron where activation of EcR-B1 expression (by TGF-β signaling and nuclear receptor) triggers the axon retraction. In addition, glial cells and macrophages participate to the NMJ dismantling process.

Automatic matches of the figure's words to Homo sapiens gene names (unchecked): TGFB1, NR5A2, TGFB3, TGFB2
